Organism: Homo sapiens

Regulation collected from pathway and interaction resources:
TNF (Tumor necrosis factor) activates [this gene product] [AlzPathway, BioGRID, CancerCellMap, CellCall, CellChatDB, CellPhoneDB, CellTalkDB, Cui2007, DIP, DLRP, EMBRACE, Fantom5, Guide2Pharma, HINT, HPMR, HPRD, ICELLNET, InnateDB, IntAct, KEGG, KEGG-MEDICUS, Lit-BM-17, Macrophage, NetPath, REACH, Ramilowski2015, SIGNOR, SPIKE, STRING, Sparser, UniProt, Wang, Wojtowicz2020, connectomeDB2020, iTALK, scConnect; PMID 18067990, 10634209, 14743216, 19084540, 7852363, 2170559, 20080539, 2158863, 2170974, 22801493, 23955153, 11448951, 12887920, 1310388, 15173183, 19287455, 20103630, 22028622, 22099304, 24070898, 25911380, 2848815, 33495445, 33961781, 8182064, 8288897, 8805640, 9568681, 11239407, 25241761, 36179048, 12753742, 15485837, 22675546, 23032187, 23746843, 24726327, 24980434, 26186194, 26670046, 27560715, 9488135, 1331108, 3034874, 21724995, 11502070, 14732063, 17151142, 21133840, 23070005, 17145710, 19442713]
RIPK1 (Receptor-interacting serine/threonine-protein kinase 1) acts on [this gene product] [BioGRID, CancerCellMap, Cui2007, DIP, HINT, HPRD, InnateDB, IntAct, Lit-BM-17, NetPath, PhosphoPoint, SPIKE, Wang; PMID 11002422, 18621737, 18724939, 25388546, 28817177, 12887920, 7538908, 10356400, 10795740, 12721308, 15115707, 16611992, 18022363, 19524513, 19781631, 22817896, 33961781, 8612133, 15357952, 23815148, 15258597, 16115877, 16968706, 18450452, 18939944, 18949366, 19773432, 19815541, 20448643, 20825417, 21113135, 21331078, 21737329, 22179575, 22733818, 22848449, 24098568, 24130170, 24758719, 25681446, 26802121, 27321185, 27552911, 8985253, 10744744, 10755617, 20547836, 21119000, 21741934, 18329793]
TRADD (Tumor necrosis factor receptor type 1-associated DEATH domain protein) inhibits [this gene product] [CancerCellMap, Cui2007, DIP, DOMINO, HINT, HPRD, InnateDB, IntAct, Lit-BM-17, MPPI, Macrophage, NetPath, SPIKE, Wang; PMID 10634209, 12887920, 7758105, 8791485, 8943045, 19641494, 23955153, 9129204, 8565075, 8621670, 10795740, 11684708, 11934887, 12721308, 15115707, 15173123, 15247912, 15310755, 15465831, 16611992, 19524513, 19781631, 33961781, 8612133, 9916731, 15357952, 10187805, 11035039, 11821416, 18776134, 18939944, 21724995, 22297296, 24130170, 24758719, 27552911, 9082980, 9915703, 15725726, 9430227, 15485837, 21119000, 21741934, 21760970, 17145710]
LTA (Lymphotoxin-alpha) activates [this gene product] [BioGRID, CellChatDB, CellPhoneDB, CellTalkDB, Cui2007, DIP, DLRP, EMBRACE, Fantom5, Guide2Pharma, HINT, HPRD, ICELLNET, InnateDB, KEGG, Lit-BM-17, Ramilowski2015, SPIKE, STRING, UniProt, Wang, Wojtowicz2020, connectomeDB2020, iTALK, scConnect; PMID 8387891, 2170974, 1310388, 8171323, 8182064, 8288897, 8381494, 7995952, 12387745, 16189514]
IKBKB (Inhibitor of nuclear factor kappa-B kinase subunit beta) acts on [this gene product] [HINT, HPRD, InnateDB, Lit-BM-17, NetPath, PhosphoPoint, PhosphoSite, REACH, Sparser, iPTMnet; PMID 10755617, 11002417, 21724995, 23815148, 11821416, 18949366, 21331078, 25241761, 21119000]
BAG4 (BAG family molecular chaperone regulator 4) inhibits [this gene product] [CancerCellMap, Cui2007, HINT, HPRD, KEGG, Macrophage, NetPath, SIGNOR, SPIKE, Wang; PMID 10634209, 12748303, 9915703, 11909948, 10339421, 18161752]
CHUK (Inhibitor of nuclear factor kappa-B kinase subunit alpha) acts on [this gene product] [HINT, HPRD, InnateDB, NetPath, PhosphoPoint; PMID 10755617, 10795740, 21724995, 23815148, 24323043]
JAK1 (Tyrosine-protein kinase JAK1) acts on [this gene product] [BioGRID, HINT, HPRD, InnateDB, PhosphoPoint, SPIKE, Wang; PMID 11801527, 15173123, 9510175]
MAPK1 (Mitogen-activated protein kinase 1) inhibits [this gene product] [BioGRID, HINT, HPRD, PhosphoPoint, PhosphoSite, SIGNOR, iPTMnet, phosphoELM; PMID 11606045, 19850087, 10702263]
CASP7 (Caspase-7) inhibits (majority of sources) or activates [this gene product] [CancerCellMap, HPRD, SPIKE, Wang; PMID 11755217, 16189514]
GRN (Progranulin) inhibits [this gene product] [CellTalkDB, ICELLNET, IntAct, Lit-BM-17, SIGNOR, connectomeDB2020; PMID 24070898, 21393509]
JAK2 (Tyrosine-protein kinase JAK2) acts on [this gene product] [HINT, HPRD, InnateDB, PhosphoPoint, SPIKE, Wang; PMID 18606683, 9510175]
PRKDC (DNA-dependent protein kinase catalytic subunit) acts on [this gene product] [PhosphoPoint, SPIKE; PMID 14743216, 17145710]
RIPK2 (Receptor-interacting serine/threonine-protein kinase 2) acts on [this gene product] [HPRD, PhosphoPoint, SPIKE; PMID 9642260, 16189514]
DAPK1 (Death-associated protein kinase 1) acts on [this gene product] [HPRD, PhosphoPoint; PMID 12911633]
KRT14 (Keratin, type I cytoskeletal 14) inhibits [this gene product] [SIGNOR; PMID 11684708]
LTB (Lymphotoxin-beta) acts on [this gene product] [CellTalkDB, Cellinker, EMBRACE, Fantom5, HPRD, Ramilowski2015, connectomeDB2020, iTALK; PMID 7995952]
PRKACA (cAMP-dependent protein kinase catalytic subunit alpha) acts on [this gene product] [PhosphoSite; PMID 32159413]
PTK2 (Focal adhesion kinase 1) acts on [this gene product] [HPRD, NetPath, PhosphoPoint, SPIKE, Wang; PMID 12748169]
RIPK3 (Receptor-interacting serine/threonine-protein kinase 3) acts on [this gene product] [HPRD, PhosphoPoint; PMID 10339433]
TNFAIP3 (Tumor necrosis factor alpha-induced protein 3) activates [this gene product] [NetPath, Wang; PMID 20448643]
TNFRSF1B (Tumor necrosis factor receptor superfamily member 1B) activates [this gene product] [NetPath, Wang; PMID 15485837]
TNFSF13 (Tumor necrosis factor ligand superfamily member 13) acts on [this gene product] [CellTalkDB, Cellinker, Fantom5, HPRD, Ramilowski2015, connectomeDB2020, iTALK; PMID 10706119]
Signalling regulators without a cited paper, each activates [this gene product]: CD9, IL2, RFFL, TNFSF12 [Wang]; FASLG [CellTalkDB, Fantom5, STRING, Wang, iTALK]; RBCK1+RNF31+SHARPIN [KEGG-MEDICUS]
Signalling regulators without a cited paper, each inhibits [this gene product]: CYLD, S100B [Wang]
AR (Androgen receptor) induces transcription of [this gene product] [DoRothEA-A, DoRothEA-reviews, HTRIdb, JASPAR, DoRothEA confidence A; PMID 17721441, 20610535]
CEBPA (CCAAT/enhancer-binding protein alpha) induces transcription of [this gene product] [DoRothEA-A, ExTRI, HTRI, HTRIdb, NTNU.Curated, PAZAR, DoRothEA confidence A; PMID 19523687, 20861254]
CEBPB (CCAAT/enhancer-binding protein beta) induces transcription of [this gene product] [ARACNe-GTEx, ExTRI, HTRI, HTRIdb, NTNU.Curated, DoRothEA confidence D; PMID 19523687]
NR1I2 (Nuclear receptor subfamily 1 group I member 2) induces transcription of [this gene product] [HTRI, HTRIdb, DoRothEA confidence D; PMID 19129222]
Phosphorylation at Ser273 by MAPK1 [KEA; PMID 10702263]
Phosphorylation at Ser274 by MAPK1 [HPRD, KEA, SIGNOR; PMID 11606045]
Phosphorylation at Thr280 by MAPK1 [HPRD, KEA, SIGNOR; PMID 11606045]
Phosphorylation at Ser381 by IKBKB [PhosphoSite, REACH, Sparser; PMID 21724995]
Phosphorylation at Thr411 by PRKACA [PhosphoSite]
Phosphorylation at Thr417 by PRKACA [PhosphoSite]
Binding partners, no direction known: BIRC2 [CancerCellMap, HINT, InnateDB, NetPath, SPIKE, Wang; PMID 12887920, 18022363, 30561431, 8943045, 23815148, 20547836, 17145710]; DAP [CancerCellMap, SPIKE; PMID 10187798, 16189514]; DFFA [Cui2007, Wang]; EGFR [HINT, Lit-BM-17; PMID 24658140, 25402006]; ERAP1 [HINT, HPRD, InnateDB, SPIKE; PMID 12189246, 18445477, 16407280]; FANCD2 [CancerCellMap, HPRD, NetPath, SPIKE, Wang; PMID 14743216, 17145710]; GRB2 [BioGRID, HPRD, NetPath, SPIKE; PMID 10359574, 16189514]; HSP90AA1 [HPRD, NetPath, SPIKE; PMID 7876093, 10744744, 16189514]; HSPA8 [HINT, SPIKE; PMID 11909948, 14743216, 16189514]; MADD [Cui2007, HPRD, NetPath, SPIKE, Wang; PMID 9115275, 12517920]; MAP3K7 [InnateDB, Wang; PMID 16115877]; PIP4K2B [HPRD, Lit-BM-17, SPIKE; PMID 9038203, 9753329, 16713569]; PRKCD [HINT, InnateDB; PMID 11078718, 15115707]; PSMD2 [HINT, HPRD, Lit-BM-17, NetPath, SPIKE; PMID 7601280, 9126987, 15485837, 16189514]; PTPN11 [HPRD, SPIKE; PMID 11786908, 16189514]; PTPN6 [HPRD, SPIKE; PMID 11786908, 16189514]; RACK1 [HPRD, InnateDB, NetPath, SPIKE; PMID 12391233, 24323043, 20080539, 16189514]; RALBP1 [HINT, InnateDB; PMID 15247912, 16115877]; RFK [DIP, NetPath; PMID 19641494]; SQSTM1 [InnateDB, Wang; PMID 10356400]; SRC [BioGRID, HINT, InnateDB; PMID 9237663, 18606683, 15707590]; STAT1 [CancerCellMap, HPRD, SPIKE, Wang; PMID 10848577, 12748169, 16189514]; SUMO1 [BioGRID, HINT, HPRD, Lit-BM-17, SPIKE; PMID 10187798, 8906799, 16189514]; SYK [HPRD, NetPath; PMID 16291755, 15240695]; [this gene product] [BioGRID, DIP, HINT, HPRD, IntAct, Lit-BM-17, NetPath; PMID 8077196, 22801493, 10875917, 11592999, 14743216, 33163490, 7758105, 7768931, 8387891, 8939750, 9126987, 21988832, 10359574, 10744744, 10755617, 12748169, 12887920, 15485837, 16982613, 19641494, 20080539, 20448643, 20547836, 21119000, 21724995, 21741934, 21760970, 7876093, 9563508, 9915703]; TRAF1 [HPRD, SPIKE, Wang; PMID 8565075, 16713569]; TRAP1 [DIP, HPRD, NetPath; PMID 7876093]; TRPC4AP [BioGRID, HPRD, SPIKE, Wang; PMID 20458742, 14585990, 16189514]; UBE2I [CancerCellMap, HPRD, Lit-BM-17, NetPath, SPIKE; PMID 9563508, 16713569]

Intercellular roles and location: adhesion, cell adhesion, cell surface, extracellular, intracellular, ligand, plasma membrane, plasma membrane transmembrane, receptor, secreted, transmembrane
SIGNOR pathways: Alzheimer; COVID-19 Causal Network; Death Receptor Signaling; Inhibition of Apoptosis; Mitochondrial Control of Apoptosis; Multiple sclerosis; NF-KB Canonical; P38 Signaling; SARS-COV APOPTOSIS; TNF-alpha Signaling
NetPath pathways: Tumor necrosis factor (TNF) alpha

Target: TNFRSF1A
Identifier: P19438
Protein name: Tumor necrosis factor receptor superfamily member 1A